multiple organisms: enzymatic reactions outside pathways, EC 1.14 (part 1 of 4)

Source: MetaCyc

Reactions (part 1 of 4):
- fenbendazole + oxygen + a reduced [NADPH-hemoprotein reductase] => 4'-hydroxyfenbendazole + H2O + an oxidized [NADPH-hemoprotein reductase] (EC 1.14.14.75; RXN-19053)
   enzyme: fenbendazole monooxygenase (hydroxylating) [Homo sapiens], encoded by CYP2C19 (P33261)
- quinine + oxygen + a reduced [NADPH-hemoprotein reductase] => 3-hydroxyquinine + H2O + an oxidized [NADPH-hemoprotein reductase] (EC 1.14.14.55; 1.14.13.67-RXN)
   enzyme: quinine monooxygenase [Homo sapiens], encoded by CYP3A4 (P08684); located in endoplasmic reticulum membrane, cytoplasm, endoplasmic reticulum
- luteolin + NADPH + oxygen + H+ => 8-hydroxy-luteolin + NADP+ + H2O (EC 1.14.99.-; RXN-15524)
   enzyme: luteolin 8-O-hydroxylase, gene not recorded (protein flavonoid 8-O-hydroxylase); inhibited by ketoconazole, p-hydroxymercuribenzoate, tetcyclacis
- an L-threonyl-[L-threonyl-carrier protein] + 2-oxoglutarate + oxygen + chloride + H+ => a 4-chloro-L-threonyl-[L-threonyl-carrier protein] + succinate + CO2 + H2O (EC 1.14.20.15; RXN-19538)
   enzyme: L-threonyl-[L-threonyl-carrier protein] 4-chlorinase [Pseudomonas syringae], encoded by syrB2 (Q9RBY6); cofactors: Fe2+
- a [glycerolipid]-γ-linolenate + oxygen + 2 ferrocytochrome b5 + 2 H+ => a [glycerolipid]-stearidonate + 2 H2O + 2 ferricytochrome b5 (EC 1.14.19.25; RXN-16040)
   enzyme: γ-linolenoyl-lipid ω3 desaturase [Mortierella alpina], encoded by maw3 (Q59J82)
- ambiguine J + 2-oxoglutarate + oxygen + chloride + H+ => ambiguine D + succinate + CO2 + H2O (EC 1.14.20.14; RXN-19290)
   enzyme: ambiguine J chlorinase [Fischerella ambigua UTEX 1903], encoded by ambO5 (V5TDH1); cofactors: Fe2+
- 30-oxoobtusifoliol + oxygen + a reduced [NADPH-hemoprotein reductase] => 4α-methyl-5α-ergosta-8,14,24(28)-trien-3β-ol + formate + H2O + an oxidized [NADPH-hemoprotein reductase] + H+ (EC 1.14.14.-; RXN-19833)
   enzyme: obtusifoliol 14α-demethylase, gene not recorded (protein sterol C-14 demethylase)
   enzyme: obtusifoliol 14α-demethylase [Solanum lycopersicum], encoded by CYP51 (K4AT09)
   enzyme: enzyme [Nicotiana benthamiana], encoded by CYP51
- α-carotene + oxygen + a reduced [NADPH-hemoprotein reductase] => α-cryptoxanthin + an oxidized [NADPH-hemoprotein reductase] + H2O (EC 1.14.14.158; RXN-12226)
   enzyme: α carotene ε-monooxygenase [Arabidopsis thaliana], encoded by LUT1 (At3g53130)
- 2,4-dinitrotoluene + oxygen + NADH => 4-methyl-3-nitrocatechol + NAD+ + nitrite (EC 1.14.12.24; RXN-16797)
   enzyme: 2,4-dinitrotoluene 1,2-dioxygenase [Comamonas sp. JS765], encoded by nbzAb (Q8RTL5) + nbzAd (Q8RTL3) + nbzAc (Q8RTL4); cofactors: a Rieske [2Fe-2S] iron-sulfur cluster, FAD
   enzyme: 2,4-dinitrotoluene dioxygenase [Comamonas sp. JS765], encoded by nbzAa
- taurochenodeoxycholate + a reduced [NADPH-hemoprotein reductase] + oxygen => taurohyocholate + an oxidized [NADPH-hemoprotein reductase] + H2O (EC 1.14.14.57; RXN-7976)
   enzyme: taurochenodeoxycholate monooxygenase [Homo sapiens], encoded by CYP3A4 (P08684); located in endoplasmic reticulum membrane, cytoplasm, endoplasmic reticulum
- 7-dehydrocholesterol + a reduced [NADPH-hemoprotein reductase] + oxygen => 7-ketocholesterol + an oxidized [NADPH-hemoprotein reductase] + H2O (EC 1.14.14.23; RXN-13220)
   enzyme: 7-ketocholesterol synthase [Homo sapiens], encoded by CYP7A1 (P22680); located in membrane, endoplasmic reticulum
- 1-hexacosanoyl-2-acyl-[phosphoglyceride] + oxygen + 2 ferrocytochrome b5 + 2 H+ => 1-[(17Z)-hexacos-17-enoyl]-2-acyl-[phosphoglyceride] + 2 H2O + 2 ferricytochrome b5 (EC 1.14.19.75; RXN-16238)
   enzyme: 1-(hexacosanoyl)-2-acyl-[glycerolipid] 17-desaturase [Arabidopsis thaliana], encoded by ADS2 (At2g31360)
- 1-methyl-dATP + 2-oxoglutarate + oxygen => dATP + formaldehyde + succinate + CO2 (EC 1.14.11.33; RXN0-7280)
   enzyme: 1-methyl-dATP demethylase [Escherichia coli], encoded by alkB (b2212); located in cytosol
- dodecyl sulfate + oxygen + 2-oxoglutarate => dodecanal + succinate + CO2 + sulfate + H+ (EC 1.14.11.77; RXN-20188)
   enzyme: dodecyl sulfate sulfatase [Pseudomonas putida], encoded by atsK (Q9WWU5); cofactors: Fe2+
- an ω-(methylsulfinyl)alkyl-glucosinolate + oxygen + H2O => an ω-hydroxyalkyl glucosinolate + methanesulfonate + H+ (EC 1.14.11.M9; RXN-18181)
   enzyme: n-(methylsulfinyl)alkyl-glucosinolate n-hydroxylase [Arabidopsis thaliana], encoded by AOP3 (At4g03050)
- 31-hydroxy-L-isoleucine + 2-oxoglutarate + oxygen => (4S)-31,4-dihydroxy-L-isoleucine + succinate + CO2 (EC 1.14.11.75; RXN-21281)
   enzyme: 3(1)-hydroxy-L-isoleucine 4-dioxygenase [Pantoea ananatis], encoded by hilB (PAJ_3037)
- L-methionine + 2-oxoglutarate + oxygen => L-methionine S-oxide + succinate + CO2 (EC 1.14.11.-; RXN-13638)
   enzyme: L-methionine sulfur-hydroxylase [Bacillus thuringiensis], encoded by ido (E2GIN1); cofactors: Fe3+
   enzyme: L-methionine sulfur-hydroxylase [Bordetella petrii], encoded by tdo (A9IE89)
- a [glycerolipid]-palmitate + oxygen + 2 reduced ferredoxin [iron-sulfur] cluster + 2 H+ => a [glycerolipid]-(3E)-hexadec-3-enoate + 2 H2O + 2 oxidized ferredoxin [iron-sulfur] cluster (EC 1.14.19.43; RXN-16053)
   enzyme: palitoyloyl-[glycerolipid] 3E-desaturase, gene not recorded (protein palmitoyl-[glycerolipid] 3-(E) desaturase)
- a [protein]-L-arginine + oxygen + 2-oxoglutarate => a [protein]-(3R)-3-hydroxy-L-arginine + succinate + CO2 (EC 1.14.11.73; RXN-20590)
   enzyme: [protein]-L-arginine 3-hydroxylase [Homo sapiens], encoded by JMJD5 (Q8N371); cofactors: Fe2+; located in cytosol, nuclear lumen, nucleus
- coniferyl alcohol + a reduced [NADPH-hemoprotein reductase] + oxygen => 5-hydroxy-coniferyl-alcohol + H2O + an oxidized [NADPH-hemoprotein reductase] (EC 1.14.14.-; RXN-1144)
   enzyme: coniferyl alcohol 5-hydroxylase [Arabidopsis thaliana], encoded by CYP84A1 (At4g36220)
- dimeric rubrofusarin + NAD(P)H + H+ + oxygen => dimeric rubrofusarin-9-hydroxyrubrofusarin + NAD(P)+ + H2O (EC 1.14.13.-; RXN-16928)
   enzyme: dimeric rubrofusarin 9-hydroxylase [Gibberella zeae], encoded by aurF (FG02327); cofactors: FAD
- ambiguine C + 2-oxoglutarate + oxygen + chloride + H+ => ambiguine B + succinate + CO2 + H2O (EC 1.14.20.14; RXN-19287)
   enzyme: ambiguine C chlorinase [Fischerella ambigua UTEX 1903], encoded by ambO5 (V5TDH1); cofactors: Fe2+
- geranylgeraniol + 2 reduced ferredoxin [iron-sulfur] cluster + oxygen + 2 H+ => (2E,6E,10E,14E)-2,6,10,14-tetramethylhexadeca-2,6,10,14-tetraene-1,16-diol + H2O + 2 oxidized ferredoxin [iron-sulfur] cluster (EC 1.14.15.14; RXN-16850)
   enzyme: geranylgeraniol ω-hydroxylase [Mycobacterium tuberculosis], encoded by cyp124 (Rv2266)
- 1-chloro-3-nitrobenzene + oxygen + NADH => 3-chlorocatechol + nitrite + NAD+ (EC 1.14.12.23; RXN-16794)
   enzyme: 1-chloro-3-nitrobenzene dioxygenase (3-chlorocatechol-forming), encoded by cnbAa (F4Y9I5) + cnbAb (F4Y9I4) + cnbAc (F4Y9J0) + cnbAd (F4Y9J1); cofactors: a Rieske [2Fe-2S] iron-sulfur cluster
- an N1-ethyladenine in DNA + 2-oxoglutarate + oxygen => an adenine in DNA + acetaldehyde + succinate + CO2 (EC 1.14.11.33; RXN0-986)
   enzyme: 1-ethyladenine demethylase [Escherichia coli], encoded by alkB (b2212); cofactors: Fe2+; located in cytosol
- an ω-(methylsulfanyl)-alkyl-glucosinolate + oxygen + NADPH + H+ => an ω-(methylsulfinyl)alkyl-glucosinolate + H2O + NADP+ (EC 1.14.13.237; RXN-18213)
   enzyme: ω-(methylthio)alkylglucosinolate S-oxygenase [Arabidopsis thaliana], encoded by GS-OX1 (At1g65860)
- 2,6-dichlorohydroquinone + oxygen + FADH2 => 2-chloro-6-hydroxy-1,4-benzoquinone + H2O + chloride + FAD + H+ (EC 1.14.14.173; RXN-20723)
   enzyme: 2,6-dichlorohydroquinone monooxygenase [Ralstonia eutropha], encoded by tcpA (Reut_A1585)
   enzyme: 2,4,6-trichlorophenol monooxygenase [Ralstonia eutropha], encoded by tcpA (Reut_A1585)
- octyl sulfate + oxygen + 2-oxoglutarate => 1-octanal + succinate + CO2 + sulfate + H+ (EC 1.14.11.77; RXN-20185)
   enzyme: octyl sulfate sulfatase [Pseudomonas putida], encoded by atsK (Q9WWU5); cofactors: Fe2+
- L-isoleucine + 2-oxoglutarate + oxygen => (2S,3R,4S)-4-hydroxy-L-isoleucine + succinate + CO2 (EC 1.14.11.45; RXN-13635)
   enzyme: L-isoleucine-4-hydroxylase [Bacillus thuringiensis], encoded by ido (E2GIN1); cofactors: Fe3+
- 1,2,3-trichlorobenzene + oxygen + NADH + H+ => (1R,2S)-3,4,5-trichlorocyclohexa-3,5-diene-1,2-diol + NAD+ (EC 1.14.12.26; RXN-9881)
   enzyme: 1,2,3-trichlorobenzene dioxygenase [Cupriavidus sp. PS12], encoded by tecA2 (O24677) + tecA1 (O24676) + tecA3 (O24678) + tecA4 (O24679)
- (22α)-hydroxy-campesterol + a reduced [NADPH-hemoprotein reductase] + oxygen => (22R,23R)-22,23-dihydroxycampesterol + an oxidized [NADPH-hemoprotein reductase] + H2O (EC 1.14.14.147; RXN-11529)
   enzyme: (22S)-22-hydroxy-campesterol C-23 hydroxylase [Arabidopsis thaliana], encoded by CYP90D1 (At3g13730), CYP90C1 (At4g36380)
- a palmitoleoyl-[acp] + 2 reduced ferredoxin [iron-sulfur] cluster + oxygen + 2 H+ <=> a (4Z,9Z)-hexadec-4,9-dienoyl-[acp] + 2 oxidized ferredoxin [iron-sulfur] cluster + 2 H2O (EC 1.14.19.11; RXN-17168)
   enzyme: palmitoleoyl-[acyl-carrier-protein] 4-desaturase [Hedera helix], encoded by DES4 (Q4KN79)
- alachlor + oxygen + 2 reduced ferredoxin [iron-sulfur] cluster + 2 H+ => 2-chloro-N-(2,6-diethylphenyl)acetamide + methyl formate + 2 oxidized ferredoxin [iron-sulfur] cluster + H2O (EC 1.14.15.23; RXN-17548)
   enzyme: alachlor N-methylformylase [Rhizorhabdus wittichii DC-6], encoded by cndA (HY78_30640); activated by Mg2+, Fe2+
- methamphetamine + oxygen + NADPH => N-methyl-N-[(2S)-1-phenylpropan-2-yl]hydroxylamine + H2O + NADP+ (EC 1.14.13.8; RXN-19393)
   enzyme: methamphetamine N-monooxygenase [Homo sapiens], encoded by FMO3 (P31513)
- decan-3-one + NADPH + H+ + oxygen => ethyl octanoate + NADP+ + H2O (EC 1.14.13.M76; RXN-21012)
   enzyme: 3-decanone monooxygenase [Pseudomonas putida], encoded by ethA (PP_2805); cofactors: FAD; located in cytosol
- an organic molecule + a reduced [NADPH-hemoprotein reductase] + oxygen => an alcohol + an oxidized [NADPH-hemoprotein reductase] + H2O (EC 1.14.14.1; UNSPECIFIC-MONOOXYGENASE-RXN)
   enzyme: substrate,reduced-flavoprotein:oxygen oxidoreductase (RH-hydroxylating or -epoxidizing) [Homo sapiens], encoded by CYP2A6 (P11509); inhibited by (+)-menthofuran; located in endoplasmic reticulum membrane
   enzyme: unspecific monooxygenase [Homo sapiens], encoded by CYP1A2 (P05177), CYP2C9 (P11712); located in endoplasmic reticulum membrane, endoplasmic reticulum
   enzyme: unspecific monooxygenase [Homo sapiens], encoded by CYP2B6 (P20813); located in endoplasmic reticulum membrane
   enzyme: unspecific monooxygenase [Homo sapiens], encoded by CYP3A4 (P08684); located in endoplasmic reticulum membrane, cytoplasm, endoplasmic reticulum
   enzyme: Cytochrome P450 2J2 [Homo sapiens], encoded by CYP2J2 (P51589)
- phenacetin + a reduced [NADPH-hemoprotein reductase] + oxygen => acetaminophen + an oxidized [NADPH-hemoprotein reductase] + acetaldehyde + H2O (EC 1.14.14.1; RXN66-597)
   enzyme: phenacetin O-deethylase [Homo sapiens], encoded by CYP1A2 (P05177); located in endoplasmic reticulum membrane, endoplasmic reticulum
- 12-epi-hapalindole C + 2-oxoglutarate + oxygen + chloride + H+ => 12-epi-hapalindole E + succinate + CO2 + H2O (EC 1.14.20.14; RXN-19284)
   enzyme: 12-epi-fischerindole C chlorinase [Hapalosiphon welwitschii UTEX B 1830], encoded by welO5 (A0A067YX61); cofactors: Fe2+
   enzyme: 12-epi-hapalindole C chlorinase [Fischerella ambigua UTEX 1903], encoded by ambO5 (V5TDH1); cofactors: Fe2+
- phytanate + 2 reduced ferredoxin [iron-sulfur] cluster + oxygen + 2 H+ <=> 16-hydroxyphytanate + H2O + 2 oxidized ferredoxin [iron-sulfur] cluster (EC 1.14.15.14; RXN-16847)
   enzyme: phytanate ω-hydroxylase [Mycobacterium tuberculosis], encoded by cyp124 (Rv2266)
- a [hypoxia inducible factor (HIF) α subunit]-L-proline + 2-oxoglutarate + oxygen => a [hypoxia inducible factor (HIF) α subunit]-trans 4-hyroxy-L-proline + succinate + CO2 (EC 1.14.11.29; RXN-11320)
   enzyme: hypoxia-inducible factor-proline dioxygenase [Homo sapiens], encoded by EGLN2 (Q96KS0); cofactors: Fe2+; located in cytosol, nuclear lumen
- xanthotoxin + a reduced [NADPH-hemoprotein reductase] + oxygen => 5-hydroxyxanthotoxin + an oxidized [NADPH-hemoprotein reductase] + H2O (EC 1.14.14.164; RXN-20028)
   enzyme: 8-methoxypsoralen 5-monooxygenase [Arabidopsis thaliana], encoded by CYP82C4 (At4g31940)
   enzyme: xanthotoxin 5-hydroxylase [Arabidopsis thaliana], encoded by CYP82C2 (At4g31970)
- triacontanoate + a reduced [NADPH-hemoprotein reductase] + oxygen => 30-hydroxytriacontanoate + an oxidized [NADPH-hemoprotein reductase] + H2O (EC 1.14.14.177; RXN-20353)
   enzyme: triacontanoate ω-hydroxylase [Homo sapiens], encoded by CYP4F22 (Q6NT55); located in endoplasmic reticulum membrane, endoplasmic reticulum
- gibberellin A28 + 2-oxoglutarate + oxygen => (2βOH)-gibberellin28 + succinate + CO2 (EC 1.14.11.-; RXN-6547)
   enzyme: gibberellin A28,oxoglutarate:oxygen oxidoreductase [Cucurbita maxima], encoded by GA3ox1 (O24417)
- testosterone + a reduced [NADPH-hemoprotein reductase] + oxygen => 6-β-hydroxytestosterone + an oxidized [NADPH-hemoprotein reductase] + H2O (EC 1.14.14.1; RXN66-591)
   enzyme: testosterone 6β-hydroxylase [Homo sapiens], encoded by CYP3A4 (P08684); activated by citrate; located in endoplasmic reticulum membrane, cytoplasm, endoplasmic reticulum
- 2-methylpropan-1-amine + oxygen + FMNH2 => N-(2-methylpropyl)hydroxylamine + H2O + FMN + 2 H+ (EC 1.14.14.30; RXN-18743)
   enzyme: isobutylamine N-hydroxylase [Streptomyces viridifaciens], encoded by vlmH (P96072)
- a steroid + 2 reduced  adrenodoxin + oxygen + 2 H+ => an 11-β-hydroxysteroid + 2 oxidized adrenodoxin + H2O (EC 1.14.15.4; STEROID-11-BETA-MONOOXYGENASE-RXN)
   enzyme: Cytochrome P450 11B1, mitochondrial [Homo sapiens], encoded by CYP11B1 (P15538); located in membrane, mitochondrion
   enzyme: Cytochrome P450 11B2, mitochondrial [Homo sapiens], encoded by CYP11B2 (P19099); located in membrane, mitochondrion
- digitoxin + a reduced [NADPH-hemoprotein reductase] + oxygen => gitoxin + an oxidized [NADPH-hemoprotein reductase] + H2O (EC 1.14.14.M46; RXN-20973)
   enzyme: digitoxin 16β-hydroxylase, gene not recorded
- 24-demethoxycarbonyl-24-methylstreptovaricin C + oxygen + 2 reduced ferredoxin [iron-sulfur] cluster + 2 H+ => 24-demethoxycarbonyl-24methylstreptovaricin G + H2O + 2 oxidized ferredoxin [iron-sulfur] cluster (EC 1.14.15.M14; RXN-20282)
   enzyme: 24-demethoxycarbonyl-24-methylstreptovaricin C 20-hydroxylase [Streptomyces spectabilis], encoded by stvP1 (A0A286SBZ3)
- 1,8-cineole + a reduced flavodoxin + oxygen => 2-endo-hydroxy-1,8-cineole + an oxidized flavodoxin + H2O (EC 1.14.14.133; RXN-13136)
   enzyme: 1,8-cineole 2-endo-monooxygenase [Citrobacter braakii], encoded by cinA (Q8VQF6)
- an isodihydrocarvone + NADPH + H+ + oxygen => a 6-isopropenyl-3-methyloxepan-2-one + NADP+ + H2O (EC 1.14.13.105; RXN-9395)
   enzyme: (iso)-dihydrocarvone monooxygenase, gene not recorded (protein monocyclic monoterpene ketone monooxygenase)
- pentyl sulfate + oxygen + 2-oxoglutarate => 1-pentanal + succinate + CO2 + sulfate + H+ (EC 1.14.11.77; RXN-20182)
   enzyme: penyl sulfate sulfatase [Pseudomonas putida], encoded by atsK (Q9WWU5); cofactors: Fe2+
- L-tryptophan + oxygen + chloride + FADH2 => 5-chloro-L-tryptophan + FAD + 2 H2O (EC 1.14.19.58; RXN-11104)
   enzyme: tryptophan 5-halogenase [Streptomyces rugosporus], encoded by pyrH (A4D0H5); cofactors: FAD
- tert-amyl alcohol + oxygen + NADPH + H+ => isoprenyl alcohol + NADP+ + 2 H2O (EC 1.14.19.48; RXN-17619)
   enzyme: tert-amyl alcohol desaturase [Methylibium petroleiphilum PM1], encoded by mdpK (A2SP35) + mdpJ (A2SP36); cofactors: a Rieske [2Fe-2S] iron-sulfur cluster
- [a protein chain elongation factor EF-P]-β-L-lysyl-L-lysine34 + oxygen + NADPH + H+ => a [protein chain elongation factor EF-P]-5-hydroxy-L-lysine34 + H2O + NADP+ (EC 1.14.13.-; RXN0-7000)
   enzyme: EF-P-Lys34 hydroxylase [Escherichia coli], encoded by epmC (b2326); located in cytosol
- caffeine + a reduced [NADPH-hemoprotein reductase] + oxygen => paraxanthine + an oxidized [NADPH-hemoprotein reductase] + formaldehyde + H2O (EC 1.14.14.1; RXN66-598)
   enzyme: caffeine N3-demethylase [Homo sapiens], encoded by CYP1A2 (P05177); located in endoplasmic reticulum membrane, endoplasmic reticulum
- stearoyl-CoA + NADPH + oxygen + H+ => oleoyl-CoA + NADP+ + 2 H2O (EC 1.14.19.M26; RXN-20779)
   enzyme: stearoyl-CoA 9-desaturase [Mycobacterium tuberculosis], encoded by P9WNE9 (Rv3230c) + desA3 (Rv3229c); located in inner membrane (sensu Actinobacteria), cytosol
- a [hypoxia inducible factor (HIF) α subunit]-L-asparagine + 2-oxoglutarate + oxygen => a [hypoxia inducible factor (HIF) α subunit]-(3S)-hydroxy-L-asparagine + succinate + CO2 (EC 1.14.11.30; RXN-11321)
   enzyme: hypoxia-inducible factor-asparagine dioxygenase [Homo sapiens], encoded by HIF1AN (Q9NWT6); inhibited by Co2+
- galangin + a reduced [NADPH-hemoprotein reductase] + oxygen => kaempferol + an oxidized [NADPH-hemoprotein reductase] + H2O (EC 1.14.14.1; RXN66-595)
   enzyme: galangin 4'-hydroxylase [Homo sapiens], encoded by CYP2C9 (P11712); located in endoplasmic reticulum membrane, endoplasmic reticulum
   enzyme: galangin 4'-hydroxylase [Homo sapiens], encoded by CYP1A2 (P05177); inhibited by furafylline; located in endoplasmic reticulum membrane, endoplasmic reticulum
- (+)-7-epi-jasmonoyl-L-phenylalanine + a reduced [NADPH-hemoprotein reductase] + oxygen => (+)-7-epi-12-hydroxyjasmonoyl-L-phenylalanine + an oxidized [NADPH-hemoprotein reductase] + H2O (EC 1.14.14.48; RXN-18483)
   enzyme: jasmonoyl-phenylalanine-12-hydroxylase [Arabidopsis thaliana], encoded by CYP94B3 (At3g48520)
- progesterone + 2 reduced [2Fe-2S] ferredoxin + oxygen + 2 H+ => 15-β-hydroxyprogesterone + 2 oxidized [2Fe-2S] ferredoxin + H2O (EC 1.14.15.8; RXN-11240)
   enzyme: progesterone 15β-monooxygenase [Bacillus megaterium], encoded by cyp106A2 (Q06069); cofactors: heme b
- 17-α-hydroxyprogesterone + a reduced [NADPH-hemoprotein reductase] + oxygen => androst-4-ene-3,17-dione + acetate + an oxidized [NADPH-hemoprotein reductase] + H2O + H+ (EC 1.14.14.32; 4.1.2.30-RXN)
   enzyme: 17-α-hydroxyprogesterone 17-hydroxylase [Homo sapiens], encoded by CYP17A1 (P05093); located in membrane, endoplasmic reticulum
- (S)-amphetamine + oxygen + 2 L-ascorbate + 2 H+ => (-)-norephedrine + 2 monodehydroascorbate radical + H2O (EC 1.14.17.1; RXN-19390)
   enzyme: (S)-amphetamine β-monooxygenase [Homo sapiens], encoded by DBH (P09172)
- purpurea glycoside A + a reduced [NADPH-hemoprotein reductase] + oxygen => purpurea glycoside B + an oxidized [NADPH-hemoprotein reductase] + H2O (EC 1.14.14.M46; RXN-20975)
   enzyme: purpurea glycoside A 16β-hydroxylase, gene not recorded (protein digitoxin 16β-hydroxylase)
- an oleoyl-[acp] + 2 reduced ferredoxin [iron-sulfur] cluster + oxygen + 2 H+ <=> a (4Z,9Z)-octadec-4,9-dienoyl-[acp] + 2 oxidized ferredoxin [iron-sulfur] cluster + 2 H2O (EC 1.14.19.11; RXN-17167)
   enzyme: oleoyl-[acyl-carrier-protein] 4-desaturase [Hedera helix], encoded by DES4 (Q4KN79)
- choline + oxygen + NAD(P)H + H+ => glycolaldehyde + trimethylamine + NAD(P)+ + H2O (EC 1.14.13.239; RXN-18376)
   enzyme: choline monooxygenase [Escherichia coli], encoded by yeaW (b1802) + yeaX (b1803); located in cytosol
   enzyme: choline monooxygenase, gene not recorded (protein carnitine monooxygenase β subunit + carnitine monooxygenase α subunit)
   enzyme: carnitine monooxygenase [Escherichia coli str. K-12 substr. DH10B], encoded by yeaW, yeaX
- (+)-camphor + 2 reduced putidaredoxin [iron-sulfur] cluster + oxygen + 2 H+ => (+)-6-endo-hydroxycamphor + 2 oxidized putidaredoxin [iron-sulfur] cluster + H2O (EC 1.14.15.10; RXN-13325)
   enzyme: (+)-camphor 6-endo-hydroxylase, gene not recorded
- a sphingosine ceramide + oxygen + 2 ferrocytochrome b5 + 2 H+ => a (4E,8E)-sphinga-4,8-dienine ceramide + 2 ferricytochrome b5 + 2 H2O (EC 1.14.19.18; RXN-16374)
   enzyme: sphingolipid 8-desaturase, gene not recorded
   enzyme: sphingolipid 8-desaturase [Kluyveromyces lactis], encoded by SLD (Q8NKG8)
- oligomycin C + oxygen + 2 reduced ferredoxin [iron-sulfur] cluster + 2 H+ => oligomycin A + H2O + 2 oxidized ferredoxin [iron-sulfur] cluster (EC 1.14.15.M17; RXN-20314)
   enzyme: oligomycin C12-hydroxylase, gene not recorded
- a (4E,8E)-sphinga-4,8-dienine ceramide + oxygen + 2 ferrocytochrome b5 + 2 H+ => a (4E,8E,10E)-sphinga-4,8,10-trienine ceramide + 2 ferricytochrome b5 + 2 H2O (EC 1.14.19.19; RXN-16338)
   enzyme: sphingolipid 10E-desaturase [Thalassiosira pseudonana], encoded by desA (THAPS_22804)
- N-geranyl-L-glutamate + oxygen + 2-oxoglutarate => dainic acid A + succinate + CO2 + H2O + H+ (EC 1.14.11.-; RXN-20905)
   enzyme: N-geranyl-L-glutamate cyclase, gene not recorded (protein N-(7'-carboxy-7'-demethylgeranyl)-L-glutamate cyclase); cofactors: Fe2+, L-ascorbate
   enzyme: enzyme [Pseudo-nitzschia multiseries], encoded by DabC
- albendazole + oxygen + NADPH + H+ => albendazole S-oxide + H2O + NADP+ (EC 1.14.13.32; ALBENDAZOLE-MONOOXYGENASE-RXN)
   enzyme: albendazole monooxygenase (sufoxide-forming) [Homo sapiens], encoded by FMO3 (P31513)
- 3-oxo-23,24-bisnorchol-1,4-dien-22-yl-CoA + oxygen + 2 reduced ferredoxin [iron-sulfur] cluster + 2 H+ => 9α-hydroxy-3-oxo-23,24-bisnorchol-1,4-dien-22-yl-CoA + 2 oxidized ferredoxin [iron-sulfur] cluster + H2O (EC 1.14.15.30; RXN-12739)
   enzyme: 3-oxo-23,24-bisnorchol-1,4-dien-22-CoA 9α-hydroxylase [Mycobacterium tuberculosis], encoded by kshA (Rv3526)
- diclofenac + a reduced [NADPH-hemoprotein reductase] + oxygen + H+ => 4'-hydroxydiclofenac + an oxidized [NADPH-hemoprotein reductase] + H2O (EC 1.14.14.1; RXN66-599)
   enzyme: diclofenac 4'-hydroxylase [Homo sapiens], encoded by CYP2C9 (P11712); inhibited by (2S)-naringenin, galangin, kaempferol, bergamottin, imperatorin, amentoflavone, isorhamnetin, luteolin, shikonin, dicoumarol, sulfaphenazole (competitive); located in endoplasmic reticulum membrane, endoplasmic reticulum
- palmitoyl-CoA + NADPH + oxygen + H+ => palmitoleoyl-CoA + NADP+ + 2 H2O (EC 1.14.19.M26; RXN-20780)
   enzyme: palmitoyl-CoA 9-desaturase [Mycobacterium tuberculosis], encoded by P9WNE9 (Rv3230c) + desA3 (Rv3229c); located in inner membrane (sensu Actinobacteria), cytosol
- 1-methyl-dAMP + 2-oxoglutarate + oxygen => dAMP + formaldehyde + succinate + CO2 (EC 1.14.11.33; RXN-18739)
   enzyme: 1-methyl-dAMP demethylase [Escherichia coli], encoded by alkB (b2212); located in cytosol
- kaempferide + a reduced [NADPH-hemoprotein reductase] + oxygen => kaempferol + an oxidized [NADPH-hemoprotein reductase] + formaldehyde + H2O (EC 1.14.14.1; RXN66-596)
   enzyme: kaempferide 4'-O-demethylase [Homo sapiens], encoded by CYP2C9 (P11712); located in endoplasmic reticulum membrane, endoplasmic reticulum
   enzyme: kaempferide 4'-O-demethylase [Homo sapiens], encoded by CYP1A2 (P05177); inhibited by furafylline; located in endoplasmic reticulum membrane, endoplasmic reticulum
- a menthone + NADPH + H+ + oxygen => a 7-isopropyl-4-methyloxepan-2-one + NADP+ + H2O (EC 1.14.13.105; RXN-9440)
   enzyme: menthone monooxygenase, gene not recorded (protein monocyclic monoterpene ketone monooxygenase)
- fraxetin + a reduced [NADPH-hemoprotein reductase] + oxygen => sideretin (reduced form) + an oxidized [NADPH-hemoprotein reductase] + H2O (EC 1.14.14.164; RXN-20026)
   enzyme: fraxetin 5-monooxygenase [Arabidopsis thaliana], encoded by CYP82C4 (At4g31940)
- 2-methylpropan-1-amine + oxygen + FADH2 => N-(2-methylpropyl)hydroxylamine + H2O + FAD + 2 H+ (EC 1.14.14.30; RXN-13669)
   enzyme: isobutylamine N-hydroxylase [Streptomyces viridifaciens], encoded by vlmH (P96072)
- tamarixetin + a reduced [NADPH-hemoprotein reductase] + oxygen => quercetin + an oxidized [NADPH-hemoprotein reductase] + formaldehyde + H2O + H+ (EC 1.14.14.1; RXN66-589)
   enzyme: tamarixetin 4'-O-demethylase [Homo sapiens], encoded by CYP3A4 (P08684); inhibited by troleandomycin; located in endoplasmic reticulum membrane, cytoplasm, endoplasmic reticulum
   enzyme: tamarixetin 4'-O-demethylase [Homo sapiens], encoded by CYP1A2 (P05177); inhibited by fluvoxamine; located in endoplasmic reticulum membrane, endoplasmic reticulum
   enzyme: tamarixetin 4'-O-demethylase [Homo sapiens], encoded by CYP2C9 (P11712); located in endoplasmic reticulum membrane, endoplasmic reticulum
- a hexanoyl-[acp] + 4 reduced ferredoxin [iron-sulfur] cluster + 2 oxygen + 4 H+ => a 5-hexynoyl-[acp] + 4 oxidized ferredoxin [iron-sulfur] cluster + 4 H2O (EC 1.14.19.40; RXN-16464)
   enzyme: Hex-5-enoyl-[acyl-carrier protein] acetylenase [Moorena producens], encoded by jamB (BJP36_29295)
- cholesterol + a reduced unknown electron carrier + oxygen => 25-hydroxycholesterol + an oxidized unknown electron carrier + H2O (EC 1.14.99.38; 1.14.99.38-RXN)
   enzyme: cholesterol 25-hydroxylase [Homo sapiens], encoded by CH25H (O95992)
